Curated chemical-gene interactions, Comparative Toxicogenomics Database
Organism: Homo sapiens

The compound results in decreased phosphorylation of protein:
- EIF4EBP1, TSC2 (PMID 22532600)
- AKT1 (PMID 31445927)
- FOXO3 (PMID 35259468)
- GSK3B (PMID 31962201)

The compound results in increased phosphorylation of protein:
- AKT1 (PMID 31962201)

The compound results in increased expression of protein:
- BBC3 (PMID 35259468)

The compound affects the susceptibility to protein:
- FAS (PMID 31445927)

The compound results in increased susceptibility to protein:
- TNF (PMID 31445927)

Interactions in context:
- the compound inhibits the reaction [4-(N-methyl-N-nitrosamino)-1-(3-pyridyl)-1-butanone results in increased phosphorylation of AKT1 protein] (PMID 34784199)
- the compound promotes the reaction [1,4-naphthoquinone analog results in decreased phosphorylation of AKT1 protein] (PMID 30871965)
- the compound promotes the reaction [1,4-naphthoquinone analog results in decreased expression of BCL2 protein] (PMID 30871965)
- the compound promotes the reaction [1,4-naphthoquinone analog results in increased cleavage of CASP3 protein] (PMID 30871965)
- [Sunitinib co-treated with the compound] results in decreased phosphorylation of EIF4EBP1 protein (PMID 22532600)
- the compound inhibits the reaction [4-(N-methyl-N-nitrosamino)-1-(3-pyridyl)-1-butanone results in increased expression of H2AX protein] (PMID 34784199)
- the compound promotes the reaction [1,4-naphthoquinone analog results in increased cleavage of PARP1 protein] (PMID 30871965)
- [SRPIN340 co-treated with the compound] results in decreased phosphorylation of SRSF4 protein (PMID 31962201)
- [SRPIN340 co-treated with the compound] results in decreased phosphorylation of SRSF5 protein (PMID 31962201)
- [SRPIN340 co-treated with the compound] results in decreased phosphorylation of SRSF6 protein (PMID 31962201)
- the compound promotes the reaction [1,4-naphthoquinone analog results in decreased phosphorylation of STAT3 protein] (PMID 30871965)
- [Sunitinib co-treated with the compound] results in decreased phosphorylation of TSC2 protein (PMID 22532600)

Effects on cell and tissue processes:
- [SRPIN340 co-treated with the compound] results in increased apoptotic process, in Jurkat Cells (PMID 31962201)
- [the compound affects the susceptibility to FAS protein] which affects cellular metabolic process, in Hep G2 Cells (PMID 31445927)
- the compound results in decreased cellular metabolic process, in Epithelium, Cell Line, Tumor (PMID 28960945)
- [the compound results in increased susceptibility to TNF protein] which results in decreased cellular metabolic process, in Hep G2 Cells (PMID 31445927)
- [SRPIN340 co-treated with the compound] results in decreased cellular metabolic process, in Jurkat Cells (PMID 31962201)
- [SRPIN340 co-treated with the compound] results in decreased cellular metabolic process, in T-Lymphocytes, Cell Line, Tumor (PMID 31962201)
- the compound inhibits the reaction [4-(N-methyl-N-nitrosamino)-1-(3-pyridyl)-1-butanone results in increased histone H3 acetylation], in A549 Cells (PMID 34784199)

Compound: GSK690693 (MeSH C528328)
